Relations of Homo sapiens 4alpha-methyllathosterone in HumanCyc, through Pathway Commons
Pathway Commons derived these pairs by rule from the database's reactions. Any PMIDs belong to those reactions, and may not test the pair.

4alpha-methyllathosterone is produced from 3beta-hydroxy-4beta-methyl-5alpha-cholest-7-ene-4alpha-carboxylate; 4alpha-methyl-5alpha-cholest-7-en-3beta-ol.